ADAMTS8: pathway-derived functional interactions
Reactome functional interaction network. Organism: Homo sapiens.

- ADAMTS8 is acted on by [expression control] CTCF.